Biotin biosynthesis in Nocardia farcinica (strain IFM 10152)

Class: Cofactor biosynthesis

Sub-pathway: biotin from 7,8-diaminononanoate
Step 1 of 2: ATP-dependent dethiobiotin synthetase BioD, gene bioD (NFA_18200), UniProt Q5YYS5, EC 6.3.3.3
  (7R,8S)-7,8-diammoniononanoate + CO2 + ATP = (4R,5S)-dethiobiotin + ADP + phosphate + 3 H(+) [RHEA:15805]
  Cofactors: Mg(2+)
  Location: Cytoplasm
  Evidence for the pathway: by sequence model
Step 2 of 2: Biotin synthase, gene bioB (NFA_18320), UniProt Q5YYR3, EC 2.8.1.6
  (4R,5S)-dethiobiotin + (sulfur carrier)-SH + 2 reduced [2Fe-2S]-[ferredoxin] + 2 S-adenosyl-L-methionine = (sulfur carrier)-H + biotin + 2 5'-deoxyadenosine + 2 L-methionine + 2 oxidized [2Fe-2S]-[ferredoxin] [RHEA:22060]
  Cofactors: [4Fe-4S] cluster, [2Fe-2S] cluster
  Function: Catalyzes the conversion of dethiobiotin (DTB) to biotin by the insertion of a sulfur atom into dethiobiotin via a radical-based mechanism.
  Evidence for the pathway: by sequence model
